Organism: Homo sapiens

Steps:

Reaction 1: Defective ABCA12 does not transport lipids from cytosol to extracellular region
ATP-binding cassette sub-family A member 12 (ABCA12) is thought to function as an epidermal keratinocyte lipid transporter. Lipids such as glucosylceramides and gangliosides form extracellular lipid layers in the stratum corneum of the epidermis, essential for skin barrier function. Defects in ABCA12 results in the loss of the skin lipid barrier, leading to autosomal recessive congenital ichthyosis 4B (ARCI4B; MIM:242500, aka harlequin ichthyosis, HI). ARCI4B shows the most severe phenotype of the congenital ichthyoses, with newborns having a thick covering of armour-like scales. Mutations causing ARCI4B include V2442Sfs*22, K1671Ifs*4, D2363N, G1179R and R287* (Kelsell et al. 2005, Thomas et al. 2006, Castiglia et al. 2009).
Failed reaction: it does not take place, and no products form. Normal inputs: lipid + H2O + ATP
Compartment: cytosol
Defective catalyst: ABCA12 mutants [plasma membrane], lacking its normal lipid carrier activity
Where:
  ABCA12 mutants = any of ABCA12 D2363N, ABCA12 G1179R, ABCA12 K1671Ifs*4, ABCA12 R287*, ABCA12 V2442Sfs*22
  ABCA12 K1671Ifs*4: with Replacement of residues 1671 to 1673 by IVL
  ABCA12 V2442Sfs*22: with Replacement of residues 2442 to 2462 by SSSHLTAWKNVKLSVPGWPLW
PMID: 19664001, 16902423, 15756637

Genes (1): ABCA12

Pathway: Defective ABCA12 causes ARCI4B
Reactome R-HSA-5682294

Parent pathway: ABC transporter disorders

ATP-binding cassette sub-family A member 12 (ABCA12) is thought to function as an epidermal keratinocyte lipid transporter. These lipids form extracellular lipid layers in the stratum corneum of the epidermis, essential for skin barrier function. Defects in ABCA12 results in the loss of the skin lipid barrier, leading to autosomal recessive congenital ichthyosis 4B (ARCI4B; MIM:242500, aka harlequin ichthyosis, HI). ARCI4B shows the most severe phenotype of the congenital ichthyoses, with newborns having a thick covering of armour-like scales. The skin dries out to form hard diamond-shaped plaques separated by fissures. Affected babies are often born prematurely and rarely survive the perinatal period (Akiyama et al. 2005, Akiyama 2010, 2014).
PMID: 20672373, 23954554, 16007253